Reactions and enzymes of one metabolic pathway
1. (R)-3-hydroxybutanoate + NAD+ = acetoacetate + NADH + H+
   enzyme: 3-hydroxybutyrate dehydrogenase (EC 1.1.1.30) [Homo sapiens BDH1, BDH2; Mus musculus Bdh1, Bdh2]
   note: natural substrates
   ids: KEGG R01361; MetaCyc 3-HYDROXYBUTYRATE-DEHYDROGENASE-RXN; SABIO-RK 1565; BRENDA BR29293
2. 2 acetyl-CoA = CoA + acetoacetyl-CoA
   enzyme: acetyl-CoA C-myristoyltransferase (EC 2.3.1.155) [Homo sapiens SCP2, ACAA1; Mus musculus Scp2, Acaa1a, Acaa1b]; acetyl-CoA C-acyltransferase (EC 2.3.1.16) [Homo sapiens HADHB, SCP2, ACAA1, ACAA2; Mus musculus Hadhb, Scp2, Acaa1a, Acaa1b, Acaa2; Saccharomyces cerevisiae S288C POT1; Escherichia coli K-12 fadA, fadI; Arabidopsis thaliana KAT1, PED1, KAT5; Bacillus subtilis subsp. subtilis str. 168 fadA]; [acyl-carrier-protein] S-acetyltransferase (EC 2.3.1.38) [Homo sapiens FASN; Mus musculus Fasn; Saccharomyces cerevisiae S288C FAS1]; acetyl-CoA C-acetyltransferase (EC 2.3.1.9) [Homo sapiens ACAT2, ACAA1, ACAT1, ACAA2; Mus musculus Acat2, Acaa1a, Acaa1b, Acat1, Acaa2; Saccharomyces cerevisiae S288C ERG10; Escherichia coli K-12 atoB, yqeF; Arabidopsis thaliana ACCT1, ACCT2; Bacillus subtilis subsp. subtilis str. 168 mmgA]; hydroxymethylglutaryl-CoA reductase (NADPH) (EC 1.1.1.34) [Homo sapiens HMGCR; Mus musculus Hmgcr; Saccharomyces cerevisiae S288C HMG1, HMG2; Arabidopsis thaliana HMG1, HMG2]
   note: natural substrates
   ids: KEGG R00238; MetaCyc ACETYL-COA-ACETYLTRANSFER-RXN; SABIO-RK 531; BRENDA BR44092
3. succinyl-CoA + acetoacetate = succinate + acetoacetyl-CoA
   enzyme: succinyl-CoA:acetate CoA-transferase (EC 2.8.3.18); 3-oxoacid CoA-transferase (EC 2.8.3.5) [Homo sapiens OXCT1, OXCT2; Mus musculus Oxct2a, Oxct2b, Oxct1; Bacillus subtilis subsp. subtilis str. 168 scoA, scoB]
   note: natural substrates
   ids: KEGG R00410; MetaCyc RXNI-2; SABIO-RK 867; BRENDA BS360598
Gene names in square brackets are Swiss-Prot proteins with that EC number.

Pathway: ketolysis (MetaCyc pathway; reactions matched in BKMS-react)